Repirinast (JAN/USAN/INN)
KEGG drug D01890
Also called: Romet (TN)

## Properties
Formula: C20H21NO5
Exact mass: 355.142
Mol weight: 355.3844

## Efficacy
Antiallergic, Antiasthmatic, Mediator release inhibitor

## Class
Anti-allergic agent
DG01805  Mediator release inhibitor

## Classification
Drug groups > Anti-allergic agent > DG01805  Mediator release inhibitor

## Cross-references
CAS: 73080-51-0
PubChem: 7848952
ChEBI: 32092
LigandBox: D01890
NIKKAJI: J22.795A
